Ortholog: amelogenin
KEGG ortholog K23443
Symbol: AMELX_Y

Diseases
- Amelogenesis imperfecta (H00615)

Functional classification
- KEGG Orthology (KO) > Not Included in Pathway or Brite > Unclassified: signaling and cellular processes > Structural proteins

Genes in model organisms
- Homo sapiens (human): AMELX, AMELY
- Mus musculus (house mouse): Amelx
- Rattus norvegicus (rat): Amelx

Cross-references
- GO: 0030345

References
- Salido EC et al. The human enamel protein gene amelogenin is expressed from both the X and the Y chromosomes. Am J Hum Genet 50:303-16 (1992) PMID:1734713
